Protein: Klf9 (KLF transcription factor 9)
Species: Rattus norvegicus
Database: PhosphoSitePlus regulatory sites
Protein type: C2H2-type zinc finger protein; DNA-binding
UniProt: Q01713

Modified sites with a known effect (2):
- S106 phosphorylation: VTTESGSsPSHSPEE | function: molecular association, regulation | process: cell motility, inhibited | protein binding: JNK3 (induced) | note: suppress neurite growth, KLF9 S106/110A mutants enhance optic nerve axon regeneration 2 weeks after optic nerve injury | PMID 28871032
- S110 phosphorylation: SGSSPSHsPEERQDS | function: molecular association, regulation | process: cell motility, inhibited | protein binding: JNK3 (induced) | note: suppress neurite growth, KLF9 S106/110A mutants enhance optic nerve axon regeneration 2 weeks after optic nerve injury | PMID 28871032
